Pathway: bile acid biosynthesis
Organism: Sus scrofa (Pig)

Class: Lipid metabolism

Member: Cytochrome P450 7A1, gene CYP7A1, UniProt O46491, EC 1.14.14.26, 1.14.14.23
  cholesterol + reduced [NADPH--hemoprotein reductase] + O2 => 7alpha-hydroxycholesterol + oxidized [NADPH--hemoprotein reductase] + H2O + H(+) [RHEA:21812]
  4beta-hydroxycholesterol + reduced [NADPH--hemoprotein reductase] + O2 => 4beta,7alpha-dihydroxycholesterol + oxidized [NADPH--hemoprotein reductase] + H2O + H(+) [RHEA:46120]
  lathosterol + reduced [NADPH--hemoprotein reductase] + O2 => 7alpha,8alpha-epoxy-5alpha-cholestan-3beta-ol + oxidized [NADPH--hemoprotein reductase] + H2O + H(+) [RHEA:53256]
  lathosterol + reduced [NADPH--hemoprotein reductase] + O2 => 5alpha-cholestan-7-oxo-3beta-ol + oxidized [NADPH--hemoprotein reductase] + H2O + H(+) [RHEA:53252]
  7-dehydrocholesterol + reduced [NADPH--hemoprotein reductase] + O2 => 7-oxocholesterol + oxidized [NADPH--hemoprotein reductase] + H2O + H(+) [RHEA:53248]
  (24S)-hydroxycholesterol + reduced [NADPH--hemoprotein reductase] + O2 => (24S)-7alpha-dihydroxycholesterol + oxidized [NADPH--hemoprotein reductase] + H2O + H(+) [RHEA:46124]
  (24R)-hydroxycholesterol + reduced [NADPH--hemoprotein reductase] + O2 => (24R)-7alpha-dihydroxycholesterol + oxidized [NADPH--hemoprotein reductase] + H2O + H(+) [RHEA:16093]
  Cofactors: heme
  Location: Endoplasmic reticulum membrane; Single-pass membrane protein. Microsome membrane; Single-pass membrane protein
  Function: A cytochrome P450 monooxygenase involved in the metabolism of endogenous cholesterol and its oxygenated derivatives (oxysterols). Mechanistically, uses molecular oxygen inserting one oxygen atom into a substrate, and reducing the second into a water molecule, with two electrons provided by NADPH via cytochrome P450 reductase (CPR; NADPH-ferrihemoprotein reductase). Functions as a critical regulatory enzyme of bile acid biosynthesis and cholesterol homeostasis. Catalyzes the hydroxylation of carbon hydrogen bond at 7-alpha position of cholesterol, a rate-limiting step in cholesterol catabolism and bile acid biosynthesis. 7-alpha hydroxylates several oxysterols, including 4beta-hydroxycholesterol and 24-hydroxycholesterol. Catalyzes the oxidation of the 7,8 double bond of 7-dehydrocholesterol and lathosterol with direct and predominant formation of the 7-keto derivatives.
  Evidence for the pathway: by similarity
Member: 5-beta-cholestane-3-alpha,7-alpha-diol 12-alpha-hydroxylase, gene CYP8B1, UniProt Q7YRB2, EC 1.14.14.139
  7alpha-hydroxycholest-4-en-3-one + reduced [NADPH--hemoprotein reductase] + O2 => 7alpha,12alpha-dihydroxycholest-4-en-3-one + oxidized [NADPH--hemoprotein reductase] + H2O + H(+) [RHEA:46752] PMID:14643796
  5beta-cholestane-3alpha,7alpha-diol + reduced [NADPH--hemoprotein reductase] + O2 => 5beta-cholestane-3alpha,7alpha,12alpha-triol + oxidized [NADPH--hemoprotein reductase] + H2O + H(+) [RHEA:15261]
  (25R)-3alpha,7alpha-dihydroxy-5beta-cholestan-26-oate + reduced [NADPH--hemoprotein reductase] + O2 => (25R)-3alpha,7alpha,12alpha-trihydroxy-5beta-cholestan-26-oate + oxidized [NADPH--hemoprotein reductase] + H2O + H(+) [RHEA:82331]
  chenodeoxycholate + reduced [NADPH--hemoprotein reductase] + O2 => cholate + oxidized [NADPH--hemoprotein reductase] + H2O + H(+) [RHEA:65700]
  Cofactors: heme
  Location: Endoplasmic reticulum membrane; Single-pass membrane protein. Microsome membrane; Single-pass membrane protein
  Function: Sterol 12-alpha-hydroxylase involved in primary bile acid biosynthesis by catalyzing the 12alpha-hydroxylation of key intermediates including 7alpha-hydroxycholest-4-en-3-one, 3alpha,7alpha-dihydroxy-5beta-cholestan-26-oate and chenodeoxycholate along the classic pathway (PubMed:14643796). May also hydroxylate 5beta-cholestane-3alpha,7alpha-diol. Functions as a monooxygenase, inserting one atom of molecular oxygen into substrates while reducing the second to water, using electrons supplied by NADPH via cytochrome P450 reductase (CPR) (By similarity). Controls biliary balance of cholic acid and chenodeoxycholic acid, thereby regulating intestinal absorption of dietary lipids (By similarity).
  Evidence for the pathway: by similarity
